Reaction: ent-sandaracopimaradien-3beta-ol,[reduced NADPH---hemoprotein reductase]:oxygen oxidoreductase (oryzalexin D forming)
KEGG reaction R11658

Equation:
ent-Sandaracopimaradien-3beta-ol + [Reduced NADPH---hemoprotein reductase] + Oxygen <=> Oryzalexin D + [Oxidized NADPH---hemoprotein reductase] + H2O

Compounds:
  H2O (C00001, H2O)
  Oxygen (C00007, O2)
  [Reduced NADPH---hemoprotein reductase] (C03024)
  [Oxidized NADPH---hemoprotein reductase] (C03161)
  ent-Sandaracopimaradien-3beta-ol (C21560, C20H32O)
  Oryzalexin D (C21562, C20H32O2)

Substrate-product pairs:
  ent-Sandaracopimaradien-3beta-ol / Oryzalexin D (RC00723)

Pathways:
  Diterpenoid biosynthesis (map00904)
  Biosynthesis of secondary metabolites (map01110)

Enzymes:
  oryzalexin D synthase (EC 1.14.14.123)
  Transferred to 1.14.14.123 (EC 1.14.13.193)

Orthologs:
  ent-cassa-12,15-diene 11-hydroxylase / oryzalexin D synthase (CYP76M7_8, K16084)

Cross-references:
  RHEA: 41475
